Organism: Homo sapiens
Category: Metabolite Pathway / Metabolic

## Description
Phosphatidylethanolamines (PE) are a class of phospholipids that incorporate a phosphoric acid headgroup into a diacylglycerol backbone. They are the second most abundant phospholipid in eukaryotic cell membranes, and contrary to phosphatidylcholine, it is concentrated with phosphatidylserine in the cell membrane's inner leaflet. In Homo sapiens, there exist two phosphatidylethanolamine biosynthesis pathways. In the visualization, all enzymes that are dark green in colour are membrane-localized. The first pathway synthesizes phosphatidylethanolamine from ethanolamine via the Kennedy pathway. First, the cytosol-localized enzyme choline/ethanolamine kinase catalyzes the conversion of choline into phosphocholine. Second, choline-phosphate cytidylyltransferase, localized to the endoplasmic reticulum membrane, catalyzes the conversion of phosphocholine to CDP-choline. Last, choline/ethanolaminephosphotransferase catalyzes phosphatidylcholine biosynthesis from CDP-choline. It requires either magnesium or manganese ions as cofactors. Phosphatidylethanolamine is also synthesized from phosphatidylserine at the mitochondrial inner membrane by phosphatidylserine decarboxylase. Phosphatidylserine, itself, is synthesized using a base-exchange reaction with phosphatidylcholine. This reaction is catalyzed by phosphatidylserine synthase which is located in the endoplasmic reticulum membrane.

## Steps
1. Ethanolamine + Adenosine triphosphate => Adenosine diphosphate + Hydrogen Ion + O-Phosphoethanolamine; enzyme: Choline kinase alpha (CHKA); EC 2.7.1.82
2. Cytidine triphosphate + O-Phosphoethanolamine => CDP-Ethanolamine + Pyrophosphate; enzyme: Ethanolamine-phosphate cytidylyltransferase (PCYT2); EC 2.7.7.14
3. CDP-Ethanolamine + DG(11D3/13M5/0:0) => Cytidine monophosphate + PE(11D3/13M5); enzyme: Choline/ethanolaminephosphotransferase 1 (CEPT1)
4. PC(11D3/13M5) + L-Serine => Choline + PS(11D3/13M5); enzyme: Phosphatidylserine synthase 1 (PTDSS1); EC 2.7.8.-
5. PS(11D3/13M5) => PE(11D3/13M5) + Carbon dioxide; enzyme: Phosphatidylserine decarboxylase proenzyme (PISD)

## Linked pathways
Phosphatidylcholine Biosynthesis via PC(11D3/13M5)

## Proteins
Phosphatidylserine synthase 1 (PTDSS1, P48651); Phosphatidylserine decarboxylase proenzyme (PISD, Q9UG56); Ethanolamine-phosphate cytidylyltransferase (PCYT2, Q99447); Choline/ethanolaminephosphotransferase 1 (CEPT1, Q9Y6K0); Choline kinase alpha (CHKA, P35790)

## Metabolites
Adenosine diphosphate; Adenosine triphosphate; CDP-Ethanolamine; Carbon dioxide; Choline; Cytidine monophosphate; Cytidine triphosphate; DG(11D3/13M5/0:0); Ethanolamine; Hydrogen Ion; L-Serine; O-Phosphoethanolamine; PC(11D3/13M5); PE(11D3/13M5); PS(11D3/13M5); Pyrophosphate

## References
PMID 22791820, PMID 10893425, PMID 19915674, PMID 1618328, PMID 16554811, PMID 15489334, PMID 9083101, PMID 14702039

Pathway: Phosphatidylethanolamine Biosynthesis PE(11D3/13M5) (SMP0030329, PW031211)